Organism: Saccharomyces cerevisiae S288C

Components:
- ARG81 (Arginine metabolism regulation protein II, UniProt P05085)
- ARG80 (Arginine metabolism regulation protein I, UniProt P07249)
- ARG82 (Inositol polyphosphate multikinase, UniProt P07250)
- MCM1 (Pheromone receptor transcription factor, UniProt P11746)

Evidence: biological system reconstruction evidence based on inference from background scientific knowledge used in manual assertion (ECO:0005547)

Complex: ARGR-MCM1 transcription regulation complex
Complex Portal accession: CPX-1152
Also called: ARGR complex

Transcriptional regulation complex which binds, in the presence of arginine, to the promoter regions of genes co-regulated by arginine, repressing the synthesis of five anabolic enzymes, e.g. ornithine carbamoyltransferase and inducing the synthesis of two catabolic enzymes, e.g. arginase. The inositol polyphosphate multikinase, ARG82 appears to be required for the recruitment and stability of complex components but its activity in this complex has not been linked to its enzymatic activity. ARG82 is not required for the formation of an arginine-dependent protein-DNA complex in vitro so may not be a component of the mature complex.

Gene Ontology: positive regulation of transcription from RNA polymerase II promoter (GO:0045944); RNA polymerase II transcription factor complex (GO:0090575); nucleus (GO:0005634); DNA-binding transcription factor activity, RNA polymerase II-specific (GO:0000981)